# TNKS2
Organism: Homo sapiens

Complexes listed under this subunit:
1. ARPIN, TNKS2 [PDB; PDB:4z68]
2. SH3BP2 x4, TNKS2 x4 [PDB; PDB:3twr]
3. TNKS2, HIF1AN [PDB; PDB:2y0i, PDB:7a1s]
4. TNKS2 x2 [PDB; PDB:5aeh, PDB:4ui7, PDB:4bj9, PDB:4uvs, PDB:5nut, PDB:4pml, PDB:4w5i, PDB:4tjw]